Chorismate biosynthesis in Acetobacter fabarum
Subsystem of Ankrah2021 - Genome scale metabolic model of Drosophila gut microbe Acetobacter fabarum (BioModels MODEL2002040002), a genome-scale metabolic model of Acetobacter fabarum. It holds 8 reactions and 7 genes.

- Pyrroloquinoline-quinone + Quinate -> 3-Dehydroquinate + H+ + Reduced pyrroloquinoline-quinone in the cytoplasm. QUINDH_PQQ (EC 1.1.5.8), encoded by HK20_03070.
- 3-Dehydroquinate -> 3-Dehydroshikimate + H2O in the cytoplasm. 3-dehydroquinate dehydratase, irreversible (EC 4.2.1.10), encoded by HK20_02510.
- 3-Dehydroshikimate + H+ + NADPH <-> NADP+ + Shikimate in the cytoplasm. Shikimate dehydrogenase (EC 1.1.1.25), encoded by HK20_10580.
- ATP + Shikimate -> ADP + H+ + Shikimate 5-phosphate in the cytoplasm. Shikimate kinase (EC 2.7.1.71), encoded by fig|1670660.4.peg.563.
- Phosphoenolpyruvate + Shikimate 5-phosphate <-> 5-O-(1-Carboxyvinyl)-3-phosphoshikimate + Phosphate in the cytoplasm. 3-phosphoshikimate 1-carboxyvinyltransferase (EC 2.5.1.19), encoded by HK20_07060.
- 5-O-(1-Carboxyvinyl)-3-phosphoshikimate -> chorismate + Phosphate in the cytoplasm. Chorismate synthase (EC 4.2.3.5), encoded by HK20_01205.
- D-Erythrose 4-phosphate + H2O + Phosphoenolpyruvate -> 2-Dehydro-3-deoxy-D-arabino-heptonate 7-phosphate + Phosphate in the cytoplasm. 3-deoxy-D-arabino-heptulosonate 7-phosphate synthetase (EC 2.5.1.54), encoded by HK20_12415.
- 2-Dehydro-3-deoxy-D-arabino-heptonate 7-phosphate -> 3-Dehydroquinate + Phosphate in the cytoplasm. 3-dehydroquinate synthase (EC 4.2.3.4), encoded by fig|1670660.4.peg.563.

Genes: HK20_03070, HK20_12415, fig|1670660.4.peg.563, HK20_02510, HK20_10580, HK20_07060, HK20_01205